small nuclear ribonucleoprotein D3
KEGG ortholog K11088
Symbol: SNRPD3, SMD3

Pathways
Spliceosome (map03040)
Mitophagy - yeast (map04139)
Systemic lupus erythematosus (map05322)

Functional classification
KEGG Orthology (KO) > Brite Hierarchies > Protein families: genetic information processing > Messenger RNA biogenesis
KEGG Orthology (KO) > Brite Hierarchies > Protein families: genetic information processing > Spliceosome
KEGG Orthology (KO) > Brite Hierarchies > Protein families: genetic information processing > DNA replication proteins
Messenger RNA biogenesis > Eukaryotic type > mRNA processing factors > 3' end processing > U7-dependent histone pre-mRNA processing factors
Spliceosome > Complex A > U1 snRNP components > Sm proteins
Spliceosome > Complex A > U2 snRNP components > Sm proteins
Spliceosome > Complex B > U1 snRNP components > Sm proteins
Spliceosome > Complex B > U2 snRNP components > Sm proteins
Spliceosome > Complex B > U4/U6.U5 tri-snRNP components > Sm proteins
Spliceosome > Complex C > U2 snRNP components > Sm proteins
Spliceosome > Complex C > U4/U6.U5 tri-snRNP components > Sm proteins
DNA replication proteins > Eukaryotic type > DNA Replication Termination Factors > Telomerase complex (fungi) > Sm core complex

Genes in model organisms
Homo sapiens (human): SNRPD3
Mus musculus (house mouse): Snrpd3
Drosophila melanogaster (fruit fly): SmD3
Caenorhabditis elegans (nematode): snr-1
Saccharomyces cerevisiae (budding yeast): SMD3
Arabidopsis thaliana (thale cress): AT1G20580, SmD3
Rattus norvegicus (rat): Snrpd3
Danio rerio (zebrafish): snrpd3l, snrpd3
Schizosaccharomyces pombe (fission yeast): smd3
Oryza sativa japonica (Japanese rice): 4327991, 4332206

Cross-references
GO: 0030532

References
Seto AG et al. Saccharomyces cerevisiae telomerase is an Sm small nuclear ribonucleoprotein particle. Nature 401:177-80 (1999) doi:10.1038/43694
Kambach C et al. Crystal structures of two Sm protein complexes and their implications for the assembly of the spliceosomal snRNPs. Cell 96:375-87 (1999) doi:10.1016/S0092-8674(00)80550-4
